Organism: Homo sapiens

Ligands in cell-cell communication lists:
BMP3 (Bone morphogenetic protein 3): listed by OmniPath ligrecextra; inhibition
CHRD (Chordin): listed by OmniPath ligrecextra; inhibition
GREM1 (Gremlin-1): listed by OmniPath ligrecextra; inhibition
GREM2 (Gremlin-2): listed by OmniPath ligrecextra; inhibition
LEFTY1 (Left-right determination factor 1): listed by OmniPath ligrecextra; inhibition
LEFTY2 (Left-right determination factor 2): listed by OmniPath ligrecextra; inhibition
NBL1 (Neuroblastoma suppressor of tumorigenicity 1): listed by OmniPath ligrecextra; inhibition
NOG (Noggin): listed by OmniPath ligrecextra; inhibition

Receptor: BMP8B
Protein name: Bone morphogenetic protein 8B